Pathway: AMP biosynthesis via de novo pathway
Organism: Dichelobacter nodosus (strain VCS1703A)

Class: Purine metabolism

Sub-pathway: AMP from IMP
Step 1 of 2: Adenylosuccinate synthetase, gene purA (DNO_0600), UniProt A5EVE1, EC 6.3.4.4
  IMP + L-aspartate + GTP = N(6)-(1,2-dicarboxyethyl)-AMP + GDP + phosphate + 2 H(+) [RHEA:15753]
  Cofactors: Mg(2+)
  Location: Cytoplasm
  Function: Plays an important role in the de novo pathway of purine nucleotide biosynthesis. Catalyzes the first committed step in the biosynthesis of AMP from IMP.
  Evidence for the pathway: by sequence model
